Curated chemical-gene interactions, Comparative Toxicogenomics Database
Organism: Homo sapiens

The compound results in increased phosphorylation of protein:
- AKT1, RPS6KB1 (PMID 16286479)

The compound results in increased expression of protein:
- FGF2 (PMID 16286479)

Interactions in context:
- CYP2C8 protein results in increased chemical synthesis of the compound (PMID 12675279)
- CYP2C9 protein results in increased chemical synthesis of the compound (PMID 12675279)
- Sulfaphenazole inhibits the reaction [CYP2C9 protein results in increased chemical synthesis of the compound] (PMID 12675279)
- CYP3A4 protein results in increased chemical synthesis of the compound (PMID 12675279)
- Ketoconazole inhibits the reaction [CYP3A4 protein results in increased chemical synthesis of the compound] (PMID 12675279)
- 12-(3-adamantan-1-ylureido)dodecanoic acid inhibits the reaction [TGFB1 protein results in decreased secretion of the compound] (PMID 28694203)
- TGFB1 protein results in decreased secretion of the compound (PMID 28694203)

Effects on cell and tissue processes:
- [12-Hydroxy-5,8,10,14-eicosatetraenoic Acid affects arachidonic acid metabolic process] which results in decreased chemical synthesis of the compound, in Heart Ventricles, Myocytes, Cardiac, Cells, Cultured (PMID 25600587)

Compound: 14,15-epoxy-5,8,11-eicosatrienoic acid (MeSH C046782)
